Organism: Homo sapiens
Modification: cleavage

Substrates and sites (the sources may list a subunit or partner of the modifying enzyme):
- APEX1: Lys31 [HPRD; PMID 12524539, 12555094]
- HMGB2: Lys65 [HPRD; PMID 11909973]
- LMNB1: Arg402 [HPRD; PMID 11331782]

Enzyme: GZMA
Protein name: Granzyme A